# tRNA(Cys)
Type: small molecule
Organism: Homo sapiens
Identifier: CHEBI:29167

Targets:
tRNA(Cys) (small molecule) up-regulates the quantity of Cys-tRNA(Cys) (small molecule) as its precursor. PMID 11347887